# ssc-miR-21

Organism: Sus scrofa
Source: miRTarBase
Content: experimentally tested microRNA to target interactions; genes are those of the organism named

Repressed targets with strong evidence (3):
- PITX2 (paired like homeodomain 2): Immunohistochemistry, Microarray, qRT-PCR, Western blot; PMID 26221584
- TGFBI (transforming growth factor beta induced): Luciferase reporter assay, Next Generation Sequencing (NGS), qRT-PCR, Western blot; PMID 25950587
- VCL (vinculin): Luciferase reporter assay, Western blotting, RNA-seq, qRT-PCR; PMID 33263017
